# SEMA6D
Organism: Gallus gallus

Receptors in cell-cell communication lists:
- NRCAM: listed by ConnectomeDB2025; inferred from the human pair; PMID 22632726
- PLXNA1: listed by ConnectomeDB2025; PMID 14977921, 17145500, 22632726
- PLXNA4: listed by ConnectomeDB2025; PMID 14977921